Isoxaben: biotransformation pathway (enviPath, EAWAG-SOIL)

Isoxaben is degraded in soil mainly by microbial processes since no degradation of isoxaben was observed under sterile (dark) conditions. Photochemical transformation may also contribute to the degradation of isoxaben but this route is expected to be of minor importance. In laboratory studies, isoxaben was degraded substantially more rapidly under anaerobic conditions compared to aerobic conditions. Different metabolic pathways are also suggested for the aerobic and anaerobic processes. Four different soils were included in the aerobic study. Degradation of isoxaben proceeded via hydroxylation or oxidation of the methylpropyl side chain to give the hydroxy, hydroxyethyl or oxypropyl isoxaben metabolites, and demethylation of the aromatic methoxy groups to give the desmethyl isoxaben metabolite. The metabolite hydroxy isoxaben was identified at maximum levels ranging from 1.7 to 10.8% of the applied radioactivity and the amounts were increasing in all soils during the course of the study. Oxypropyl isoxaben was found as max. 1.3-7.3% and in one of the soils this metabolite was measured as > 5% of the applied radioactivity at two sequential measurements. In three other soils tested oxypropyl isoxaben generally showed a slowly increasing trend over the experimental period with the highest amounts measured towards the end of the study. Desmethyl isoxaben was only found as max. 1.6% and at a more or less constant level over the last sampling points. The fourth metabolite identified, hydroxyethyl isoxaben, was not identified in all soils and only at low amounts (max. 0.4% of the applied radioactivity). In the field studies hydroxy isoxaben and oxypropyl isoxaben were identified at similar levels. Based on these results, the aerobic metabolites hydroxy isoxaben and oxypropyl isoxaben are both considered to require further assessment. Under aerobic conditions, the non-extractable residues slowly increased during the course of the study, to max. 7.2-15.8% of the applied radioactivity (day 122) when U-phenyl-14C radiolabel was used, and max. 20.4% (day 122) when isoxazole-14C radiolabel was used. These non-extracted residues consist of humin bound radioactivity and small amounts of isoxaben and its oxypropyl and hydroxy metabolites which were associated with the fulvic acid fraction. Mineralisation reached 1.6-3-4% (U-phenyl-14C radiolabel) and 8.6% (isoxazole-14C radiolabel) after 122 days. Apart from CO2, the production of volatiles was negligible.